Data on one enzyme class from the literature (BRENDA) (part 12 of 19)
Reaction: similar to cathepsin L, but with much less activity on Z-Phe-Arg-/-NHMec, and additional information activity on the Z-Val-Val-Arg-/- compound

IC50 (continued):
- 0.000033 mM for methyl 3-(4-bromophenyl)-1-[3-[4-(6-chloro-2-oxo-3,4-dihydroquinazolin-1(2H)-yl)piperidin-1-yl]-2-hydroxypropyl]-1,4,6,7-tetrahydro-5H-pyrazolo[4,3-c]pyridine-5-sulfinate; Homo sapiens [Grice 2006]
- 0.000034 mM for 3-cyclohexyl-N-[2-[(4-methoxyphenyl)amino]ethyl]-N2-[(5-methyl-1-phenyl-1H-pyrazol-4-yl)acetyl]-L-alaninamide (IC50: 34 nM); Homo sapiens [Liu 2005]
- 0.000034 mM for N-[(1S)-1-(biphenyl-4-ylmethyl)-2-([2-[(4-methoxyphenyl)amino]ethyl]amino)-2-oxoethyl]-3-methylbenzamide (IC50: 34 nM); Homo sapiens [Liu 2005]
- 0.000034 mM for N-[(1S)-1-(cyclohexylmethyl)-2-oxo-2-[(2-[[4-(trifluoromethoxy)phenyl]amino]ethyl)amino]ethyl]-5-(3-fluorophenyl)furan-2-carboxamide; Rattus norvegicus [Tully 2006c]
- 0.000034 mM for N-[(1S)-1-(cyclohexylmethyl)-2-oxo-2-[(2-[[4-(trifluoromethoxy)phenyl]amino]ethyl)amino]ethyl]-5-(3-fluorophenyl)furan-2-carboxamide (IC50: 34 nM); Homo sapiens [Tully 2006a]
- 0.000035 mM for 2-[N-(4-fluorophenyl)-L-valyl]tetrahydropyridazine-1(2H)-carbonitrile; Homo sapiens [Wiener 2010c]
- 0.000035 mM for 2-chloro-N-[2-[(4-methoxyphenyl)amino]ethyl]-Na-[(3-methylphenyl)carbonyl]-L-phenylalaninamide (IC50: 35 nM); Homo sapiens [Liu 2005]
- 0.000035 mM for 6-[4-ethoxy-3-(trifluoromethyl)phenyl]-1-[3-(morpholin-4-yl)propyl]-1H-imidazo[4,5-c]pyridine-4-carbonitrile (pH and temperature not specified in the publication); Homo sapiens [Cai 2010a]
- 0.000035 mM for morpholine-4-carboxylic acid [1S-[1S-[(4-hydroxybenzoyl)-hydrazonomethyl]-3-phenyl-propylcarbamoyl]-3-methyl-butyl]-amide (IC50: 35 nM); Homo sapiens [Cywin 2003]
- 0.0000366 mM for (4R)-N-[2-(1,3-benzoxazol-2-yl)-2-oxoethyl]-1-(cyclohexylcarbonyl)-4-(phenylsulfonyl)-L-prolinamide (pH and temperature not specified in the publication); Homo sapiens [Kim. M.; Jeon. J.; Song. J.; Suh. K.H.; Kim. Y.H.; Min. K.H.; Lee. K.O. 2013]
- 0.000037 mM for (2R)-N-[(1R)-2-(benzyloxy)-1-cyanoethyl]-2-(cyclohexylmethyl)-4-morpholin-4-yl-4-oxobutanamide; Homo sapiens [Bekkali 2007]
- 0.000037 mM for 6-[4-ethoxy-3-(trifluoromethyl)phenyl]-1-[2-(morpholin-4-yl)ethyl]-1H-imidazo[4,5-c]pyridine-4-carbonitrile (pH and temperature not specified in the publication); Homo sapiens [Cai 2010a]
- 0.000038 mM for N-[(1S)-3-cyclohexyl-1-([2-[(4-methoxyphenyl)amino]ethyl]carbamoyl)propyl]-3-methylbenzamide (IC50: 38 nM); Homo sapiens [Liu 2005]
- 0.000039 mM for (2R)-N-[(3R)-3-cyano-1-(2-methylpropyl)pyrrolidin-3-yl]-2-(cyclohexylmethyl)-4-morpholin-4-yl-4-oxobutanamide; Homo sapiens [Bekkali 2007]
- 0.00004 mM for 1-[1-(2-hydroxy-3-[5-(methylsulfonyl)-3-[3-[[2-(piperidin-1-yl)ethyl]sulfanyl]-4-(trifluoromethyl)phenyl]-4,5,6,7-tetrahydro-1H-pyrazolo[4,3-c]pyridin-1-yl]propyl)piperidin-4-yl]pyrrolidin-2-one; Homo sapiens [Wiener 2010a]
- 0.00004 mM for 2-([5-[1-[2-hydroxy-3-[4-(pyrrolidin-1-ylcarbonyl)piperidin-1-yl]propyl]-5-(methylsulfonyl)-4,5,6,7-tetrahydro-1H-pyrazolo[4,3-c]pyridin-3-yl]-2-(trifluoromethyl)phenyl]sulfanyl)-1-(morpholin-4-yl)ethanone; Homo sapiens [Wiener 2010b]
- 0.00004 mM for 6-[4-ethoxy-3-(trifluoromethyl)phenyl]-1-methyl-1H-imidazo[4,5-c]pyridine-4-carbonitrile (pH and temperature not specified in the publication); Homo sapiens [Cai 2010a]
- 0.00004 mM for benzyl [(2S)-1-(2-cyanotetrahydropyridazin-1(2H)-yl)-3-methyl-1-oxopentan-2-yl]carbamate; Homo sapiens [Wiener 2010c]
- 0.00004 mM for methyl (3-[4-chloro-3-[(4-chlorophenyl)ethynyl]phenyl]-1-[3-(morpholin-4-yl)propyl]-1,4,6,7-tetrahydro-5H-pyrazolo[4,3-c]pyridin-5-yl)(oxo)acetate; Homo sapiens [Ameriks 2009a]
- 0.000041 mM for (2R)-N-[(3S)-3-cyano-1-(cyclohexylmethyl)pyrrolidin-3-yl]-2-(cyclohexylmethyl)-4-morpholin-4-yl-4-oxobutanamide; Homo sapiens [Bekkali 2007]
- 0.000041 mM for 4-propyl-6-[3-(trifluoromethyl)phenyl]pyrimidine-2-carbonitrile (pH and temperature not specified in the publication); Homo sapiens [Cai 2010b]
- 0.000041 mM for 6-[4-[3-(dimethylamino)propoxy]-3-(trifluoromethyl)phenyl]-1-methyl-1H-imidazo[4,5-c]pyridine-4-carbonitrile (pH and temperature not specified in the publication); Homo sapiens [Cai 2010a]
- 0.000041 mM for morpholine-4-carboxylic acid [1S-(1S-cyano-3-phenylpropylcarbamoyl)-pentyl]-amide (IC50: 41 nM); Homo sapiens [Ward 2002]
- 0.000041 mM for N2-benzoyl-N1-(cyanomethyl)-L-leucinamide (IC50: 41 nM); Homo sapiens [Robichaud 2003]
- 0.000042 mM for (2R)-N-[(3R)-3-cyano-1-cyclohexylpyrrolidin-3-yl]-2-(2,3-dihydro-1H-inden-2-ylmethyl)-4-(morpholin-4-yl)-4-oxobutanamide; Homo sapiens [Wiener 2010c]
- 0.000042 mM for (2R)-N-[(3R)-3-cyano-1-cyclohexylpyrrolidin-3-yl]-2-(2,3-dihydro-1H-inden-2-ylmethyl)-4-morpholin-4-yl-4-oxobutanamide; Homo sapiens [Bekkali 2007]
- 0.000042 mM for (3R)-tetrahydrofuran-3-yl [(1S)-1-(cyclohexylmethyl)-2-[[(1S)-1-methyl-2-[[4-(trifluoromethoxy)phenyl]amino]ethyl]amino]-2-oxoethyl]carbamate (IC50: 42 nM); Homo sapiens [Tully 2006a]
- 0.000042 mM for [1S-(1S-cyano-3-phenylpropylcarbamoyl)-3-methylbutyl]-amide (IC50: 42 nM); Homo sapiens [Ward 2002]
- 0.000042 mM for tetrahydrofuran-3-yl [(1S)-1-(cyclohexylmethyl)-2-[[(1S)-1-methyl-2-[[4-(trifluoromethoxy)phenyl]amino]ethyl]amino]-2-oxoethyl]carbamate; Rattus norvegicus [Tully 2006c]
- 0.000043 mM for 3-cyclohexyl-N2-(6-fluoro-1,3-benzoxazol-2-yl)-N-[2-[(4-fluorophenyl)amino]ethyl]-L-alaninamide (IC50: 43 nM); Homo sapiens [Tully 2006a]
- 0.000043 mM for methyl 2-[[(1S)-1-(cyclohexylmethyl)-2-([2-[(4-fluorophenyl)amino]ethyl]amino)-2-oxoethyl]amino]-1,3-benzoxazole-6-carboxylate (IC50: 43 nM); Homo sapiens [Tully 2006a]
- 0.000044 mM for 1-bromo-3-([[(2R)-3-[(1-cyanocyclopropyl)amino]-3-oxo-2-[[(1S)-2,2,2-trifluoro-1-phenylethyl]amino]propyl]sulfinyl]oxy)benzene (IC50 less than 0.2 mM); Rattus norvegicus [Gauthier 2007]
- 0.0000454 mM for (4R)-N-[1-(1,3-benzoxazol-2-yl)-1-oxobutan-2-yl]-1-(2-oxopropyl)-4-(phenylsulfonyl)-L-prolinamide (pH and temperature not specified in the publication); Homo sapiens [Kim. M.; Jeon. J.; Song. J.; Suh. K.H.; Kim. Y.H.; Min. K.H.; Lee. K.O. 2013]
- 0.000046 mM for N-[2-[(4-methoxyphenyl)amino]ethyl]-4-methyl-N2-[(3-methylphenyl)carbonyl]-L-leucinamide (IC50: 46 nM); Homo sapiens [Liu 2005]
- 0.000047 mM for (2R)-N-[(3R)-3-cyano-1-cyclohexylpyrrolidin-3-yl]-2-[(1-methylcyclohexyl)methyl]-4-morpholin-4-yl-4-oxobutanamide; Homo sapiens [Bekkali 2007]
- 0.000047 mM for N-[(1S)-1-(cyclohexylmethyl)-2-oxo-2-[(2-[[4-(trifluoromethoxy)phenyl]amino]ethyl)amino]ethyl]furan-2-carboxamide; Rattus norvegicus [Tully 2006c]
- 0.000047 mM for N-[(1S)-1-(cyclohexylmethyl)-2-oxo-2-[(2-[[4-(trifluoromethoxy)phenyl]amino]ethyl)amino]ethyl]furan-2-carboxamide (IC50: 47 nM); Homo sapiens [Tully 2006a]
- 0.000048 mM for methyl 1-[2-hydroxy-3-[4-(2-oxo-3,4-dihydroquinazolin-1(2H)-yl)piperidin-1-yl]propyl]-3-[4-(trifluoromethyl)phenyl]-1,4,6,7-tetrahydro-5H-pyrazolo[4,3-c]pyridine-5-sulfinate; Homo sapiens [Grice 2006]
- 0.000048 mM for methyl 3-(4-bromophenyl)-1-[3-[4-(6-chloro-3-oxo-2,3-dihydro-4H-1,4-benzoxazin-4-yl)piperidin-1-yl]-2-hydroxypropyl]-1,4,6,7-tetrahydro-5H-pyrazolo[4,3-c]pyridine-5-sulfinate; Homo sapiens [Grice 2006]
- 0.000049 mM for (3S)-tetrahydrofuran-3-yl [(1S)-1-(cyclohexylmethyl)-2-[[(1S)-1-methyl-2-[[4-(trifluoromethoxy)phenyl]amino]ethyl]amino]-2-oxoethyl]carbamate (IC50: 49 nM); Homo sapiens [Tully 2006a]
- 0.000049 mM for N-[(1S)-1-(cyclopentylmethyl)-2-[[(1S)-1-methyl-2-[[4-(trifluoromethoxy)phenyl]amino]ethyl]amino]-2-oxoethyl]morpholine-4-carboxamide; Rattus norvegicus [Tully 2006c]
- 0.000049 mM for N2-[[1-(5-bromopyrimidin-2-yl)piperidin-3-yl]acetyl]-3-cyclohexyl-N-[2-[(4-methoxyphenyl)amino]ethyl]-L-alaninamide (IC50: 49 nM); Homo sapiens [Liu 2005]
- 0.000049 mM for tetrahydrofuran-3-yl [(1S)-1-(cyclohexylmethyl)-2-[[(1S)-1-methyl-2-[[4-(trifluoromethoxy)phenyl]amino]ethyl]amino]-2-oxoethyl]carbamate; Rattus norvegicus [Tully 2006c]
- 0.00005 mM for 1-(1-[3-[3-(3,4-dichlorophenyl)-5-(methylsulfonyl)-4,5,6,7-tetrahydro-1H-pyrazolo[4,3-c]pyridin-1-yl]propyl]piperidin-4-yl)-3-methyl-1,3-dihydro-2H-benzimidazol-2-one (IC50: 50 nM); Homo sapiens [Gustin 2005]
- 0.00005 mM for 1-(1-[3-[3-(4-bromophenyl)-5-(methylsulfonyl)-4,5,6,7-tetrahydro-1H-pyrazolo[4,3-c]pyridin-1-yl]-2-hydroxypropyl]piperidin-4-yl)-6-chloro-1,3-dihydro-2H-benzimidazol-2-one (IC50: 50 nM); Homo sapiens [Gustin 2005]
- 0.00005 mM for 1-(1-[3-[3-(4-bromophenyl)-5-(methylsulfonyl)-4,5,6,7-tetrahydro-1H-pyrazolo[4,3-c]pyridin-1-yl]propyl]piperidin-4-yl)-1,3-dihydro-2H-benzimidazol-2-one (IC50: 50 nM); Homo sapiens [Gustin 2005]
- 0.00005 mM for 1-[1-(2-hydroxy-3-[5-(methylsulfonyl)-3-[4-(trifluoromethyl)phenyl]-4,5,6,7-tetrahydro-1H-pyrazolo[4,3-c]pyridin-1-yl]propyl)piperidin-4-yl]-1,3-dihydro-2H-benzimidazol-2-one (IC50: 50 nM); Homo sapiens [Gustin 2005]
- 0.00005 mM for 1-[1-(3-[5-(methylsulfonyl)-3-[4-(trifluoromethyl)phenyl]-4,5,6,7-tetrahydro-1H-pyrazolo[4,3-c]pyridin-1-yl]propyl)piperidin-4-yl]-1,3-dihydro-2H-benzimidazol-2-one (IC50: 50 nM); Homo sapiens [Gustin 2005]
- 0.00005 mM for 1-[3-[4-(2-cyanophenyl)piperazin-1-yl]-2-hydroxypropyl]-3-(4-iodophenyl)-1,4,6,7-tetrahydro-5H-pyrazolo[4,3-c]pyridine-5-carboxamide (IC50: 50 nM); Homo sapiens [Gustin 2005]
- 0.00005 mM for 6-[[4-(4-acetylpiperazin-1-yl)phenoxy]methyl]-7-(2-cycloheptylethyl)-7H-pyrrolo[2,3-d]pyrimidine-2-carbonitrile; Homo sapiens [Wiener 2010c]
- 0.00005 mM for 6-chloro-1-(1-[3-[3-(4-chloro-3-methylphenyl)-5-(methylsulfonyl)-4,5,6,7-tetrahydro-1H-pyrazolo[4,3-c]pyridin-1-yl]-2-hydroxypropyl]piperidin-4-yl)-1,3-dihydro-2H-benzimidazol-2-one (IC50: 50 nM); Homo sapiens [Gustin 2005]
- 0.000051 mM for 4-[3,5-bis(trifluoromethyl)phenyl]-6-propylpyrimidine-2-carbonitrile (pH and temperature not specified in the publication); Homo sapiens [Cai 2010b]
- 0.000051 mM for morpholine-4-carboxylic acid [1S-[(cyano-phenyl-S-methyl)carbamoyl]-3-methylbutyl]amide (IC50: 51 nM); Homo sapiens [Ward 2002]
- 0.000052 mM for 7-(2-cyclohexylethyl)-6-[[methyl(phenyl)amino]methyl]-7H-pyrrolo[2,3-d]pyrimidine-2-carbonitrile (inhibition profiles are determined by a fluorometric assay with recombinant CAT S employing Z-Leu-Leu-Arg-7-amido-4-methylcoumarin as synthetic substrate); Homo sapiens [Irie 2008a]
- 0.000053 mM for (2R)-N-[(1S)-1-(cyclohexylmethyl)-2-[[(1S)-1-methyl-2-[[4-(trifluoromethoxy)phenyl]amino]ethyl]amino]-2-oxoethyl]tetrahydrofuran-2-carboxamide; Rattus norvegicus [Tully 2006c]
- 0.000053 mM for (2S)-N-[(1S)-1-(cyclohexylmethyl)-2-[[(1S)-1-methyl-2-[[4-(trifluoromethoxy)phenyl]amino]ethyl]amino]-2-oxoethyl]tetrahydrofuran-2-carboxamide (IC50: 53 nM); Homo sapiens [Tully 2006a]
- 0.000055 mM for 1-[1-(3-[5-(methylsulfonyl)-3-[3-[[2-(octahydroisoquinolin-2(1H)-yl)ethyl]sulfanyl]-4-(trifluoromethyl)phenyl]-4,5,6,7-tetrahydro-1H-pyrazolo[4,3-c]pyridin-1-yl]propyl)piperidin-4-yl]pyrrolidin-2-one; Homo sapiens [Lee-Dutra 2010]
- 0.000056 mM for morpholine-4-carboxylic acid [1S-(1S-cyanobutylcarbamoyl)-3-methylpentyl]amide (IC50: 56 nM); Homo sapiens [Ward 2002]
- 0.000056 mM for morpholine-4-carboxylic acid [1S-[1S-cyano-2-(3,4-dichlorophenyl)ethylcarbamoyl]-3-methylbutyl]amide (IC50: 56 nM); Homo sapiens [Ward 2002]
- 0.000058 mM for (2S)-1-[3-[3-[[2-(4-fluoropiperidin-1-yl)ethyl]sulfanyl]-4-(trifluoromethyl)phenyl]-5-(methylsulfonyl)-4,5,6,7-tetrahydro-1H-pyrazolo[4,3-c]pyridin-1-yl]-3-(piperidin-1-yl)propan-2-ol; Homo sapiens [Wiener 2010a]
- 0.000058 mM for 1-[3-[4-(5-methyl-1H-indol-3-yl)piperidin-1-yl]propyl]-5-(methylsulfonyl)-3-[4-(trifluoromethyl)phenyl]-4,5,6,7-tetrahydro-1H-pyrazolo[4,3-c]pyridine; Homo sapiens [Wiener 2010c]
- 0.000058 mM for 4-[4-(propan-2-yloxy)-3-(trifluoromethyl)phenyl]-6-propylpyrimidine-2-carbonitrile (pH and temperature not specified in the publication); Homo sapiens [Cai 2010b]
- 0.000058 mM for 5-(methylsulfonyl)-1-[3-[4-(1H-pyrrolo[3,2-c]pyridin-3-yl)piperidin-1-yl]propyl]-3-[4-(trifluoromethyl)phenyl]-4,5,6,7-tetrahydro-1H-pyrazolo[4,3-c]pyridine; Homo sapiens [Wiener 2010c]
- 0.000058 mM for 6-[4-[3-(4-methylpiperazin-1-yl)propoxy]-3-(trifluoromethyl)phenyl]pyridine-2-carbonitrile (pH and temperature not specified in the publication); Homo sapiens [Cai 2010c]
- 0.00006 mM for 1-(1-[3-[3-(4-chloro-3-methylphenyl)-5-(methylsulfonyl)-4,5,6,7-tetrahydro-1H-pyrazolo[4,3-c]pyridin-1-yl]-2-hydroxypropyl]piperidin-4-yl)-1,3-dihydro-2H-benzimidazol-2-one (IC50: 60 nM); Homo sapiens [Gustin 2005]
- 0.00006 mM for 1-[1-(3-[5-(methylsulfonyl)-3-[3-[[2-oxo-2-(pyrrolidin-1-yl)ethyl]sulfanyl]-4-(trifluoromethyl)phenyl]-4,5,6,7-tetrahydro-1H-pyrazolo[4,3-c]pyridin-1-yl]propyl)piperidin-4-yl]pyrrolidin-2-one; Homo sapiens [Wiener 2010b]
- 0.00006 mM for 2-[3-(trifluoromethyl)phenyl]-9H-purine-6-carbonitrile (pH and temperature not specified in the publication); Homo sapiens [Cai 2010b]
- 0.00006 mM for 2-[[5-(1-[2-hydroxy-3-[4-(2-methoxyphenyl)piperidin-1-yl]propyl]-4,5,6,7-tetrahydro-1H-pyrazolo[4,3-c]pyridin-3-yl)-2-(trifluoromethyl)phenyl]sulfanyl]-1-(pyrrolidin-1-yl)ethanone; Homo sapiens [Wiener 2010b]
- 0.00006 mM for 2-[[5-(1-[2-hydroxy-3-[4-(pyridin-2-yl)piperidin-1-yl]propyl]-4,5,6,7-tetrahydro-1H-pyrazolo[4,3-c]pyridin-3-yl)-2-(trifluoromethyl)phenyl]sulfanyl]-1-(pyrrolidin-1-yl)ethanone; Homo sapiens [Wiener 2010b]
- 0.00006 mM for 6-chloro-1-[1-(2-hydroxy-3-[5-(methylsulfonyl)-3-[4-(trifluoromethyl)phenyl]-4,5,6,7-tetrahydro-1H-pyrazolo[4,3-c]pyridin-1-yl]propyl)piperidin-4-yl]-1,3-dihydro-2H-benzimidazol-2-one (IC50: 60 nM); Homo sapiens [Gustin 2005]
- 0.00006 mM for methyl 3-(4-bromophenyl)-1-[3-[4-(3-oxo-2,3-dihydro-4H-1,4-benzoxazin-4-yl)piperidin-1-yl]propyl]-1,4,6,7-tetrahydro-5H-pyrazolo[4,3-c]pyridine-5-sulfinate; Homo sapiens [Grice 2006]
- 0.000062 mM for (2R)-N-[(1R)-2-[(4-chlorobenzyl)oxy]-1-cyanoethyl]-2-(cyclohexylmethyl)-4-morpholin-4-yl-4-oxobutanamide; Homo sapiens [Bekkali 2007]
- 0.000062 mM for 1,4-anhydro-3,5,6-trideoxy-3-[[(2S)-2-[[(4-[[(3-methoxyphenyl)sulfonyl]amino]phenyl)carbonyl]amino]-3-(1-methylcyclopentyl)propanoyl]amino]-L-glycero-hex-2-ulose (effect of R1 substituent on the Ii p10 cell assay at 37°C); Homo sapiens [Ayesa 2009]
- 0.000062 mM for N-[(1S)-1-(cyclohexylmethyl)-2-([2-[(4-methoxyphenyl)amino]ethyl]amino)-2-oxoethyl]-3-methylbenzamide (IC50: 62 nM); Homo sapiens [Liu 2005]
- 0.000062 mM for N-[2-[(4-methoxyphenyl)amino]ethyl]-N2-[(3-methylphenyl)carbonyl]-L-leucinamide (IC50: 62 nM); Homo sapiens [Liu 2005]
- 0.000063 mM for (2R)-N-[(3R)-3-cyano-1-cyclohexylpyrrolidin-3-yl]-2-(cyclopentylmethyl)-4-morpholin-4-yl-4-oxobutanamide; Homo sapiens [Bekkali 2007]
- 0.000063 mM for 4-(3-cyclobutylphenyl)-6-propylpyrimidine-2-carbonitrile (pH and temperature not specified in the publication); Homo sapiens [Cai 2010b]
- 0.000063 mM for 6-[4-(3-hydroxypropoxy)-3-(trifluoromethyl)phenyl]-1H-imidazo[4,5-c]pyridine-4-carbonitrile (pH and temperature not specified in the publication); Homo sapiens [Cai 2010a]
- 0.000064 mM for 6-(4-chlorobenzyl)-7-(2-phenylethyl)-7H-pyrrolo[2,3-d]pyrimidine-2-carbonitrile; Homo sapiens [Wiener 2010c]
- 0.000064 mM for 6-(4-chlorobenzyl)-7-(2-phenylethyl)-7H-pyrrolo[2,3-d]pyrimidine-2-carbonitrile (inhibition profiles are determined by a fluorometric assay with recombinant CAT S employing Z-Leu-Leu-Arg-7-amido-4-methylcoumarin as synthetic substrate); Homo sapiens [Irie 2008a]
- 0.000065 mM for methyl 3-(4-bromophenyl)-1-[2-hydroxy-3-[4-(2-oxo-3,4-dihydroquinazolin-1(2H)-yl)piperidin-1-yl]propyl]-1,4,6,7-tetrahydro-5H-pyrazolo[4,3-c]pyridine-5-sulfinate; Homo sapiens [Grice 2006]
- 0.000066 mM for (2R)-N-[(3R)-3-cyano-1-(1-methylethyl)pyrrolidin-3-yl]-2-(cyclohexylmethyl)-4-morpholin-4-yl-4-oxobutanamide; Homo sapiens [Bekkali 2007]
- 0.000066 mM for 1-bromo-4-([[(2R)-3-[(1-cyanocyclopropyl)amino]-3-oxo-2-[[(1S)-2,2,2-trifluoro-1-phenylethyl]amino]propyl]sulfinyl]oxy)benzene; Rattus norvegicus [Gauthier 2007]
- 0.000066 mM for N-[2-[(4-methoxyphenyl)amino]ethyl]-O-methyl-Na-[(3-methylphenyl)carbonyl]-L-tyrosinamide (IC50: 66 nM); Homo sapiens [Liu 2005]
- 0.000068 mM for methyl 3-(4-bromophenyl)-1-[2-hydroxy-3-[4-(3-oxo-2,3-dihydro-4H-pyrido[3,2-b][1,4]oxazin-4-yl)piperidin-1-yl]propyl]-1,4,6,7-tetrahydro-5H-pyrazolo[4,3-c]pyridine-5-sulfinate; Homo sapiens [Grice 2006]
- 0.00007 mM for 1-[1-(3-[5-(methylsulfonyl)-3-[3-[[2-oxo-2-(piperidin-1-yl)ethyl]sulfanyl]-4-(trifluoromethyl)phenyl]-4,5,6,7-tetrahydro-1H-pyrazolo[4,3-c]pyridin-1-yl]propyl)piperidin-4-yl]pyrrolidin-2-one; Homo sapiens [Wiener 2010b]
- 0.00007 mM for 2-[3-[3-[[2-(4-fluoropiperidin-1-yl)ethyl]sulfanyl]-4-(trifluoromethyl)phenyl]-1-[(2S)-2-hydroxy-3-(piperidin-1-yl)propyl]-1,4,6,7-tetrahydro-5H-pyrazolo[4,3-c]pyridin-5-yl]-2-oxoacetamide; Homo sapiens [Wiener 2010a]
- 0.000071 mM for 6-[4-(2-hydroxyethoxy)-3-(trifluoromethyl)phenyl]-1-methyl-1H-imidazo[4,5-c]pyridine-4-carbonitrile (pH and temperature not specified in the publication); Homo sapiens [Cai 2010a]
- 0.000071 mM for ethyl (3S)-3-[[N-(6-chloro-1,3-benzoxazol-2-yl)-3-cyclohexyl-L-alanyl]amino]-4-(5-fluoro-2,3-dihydro-1H-indol-1-yl)butanoate (IC50: 71 nM); Homo sapiens [Tully 2006a]
- 0.000075 mM for (2R)-N-[(3R)-3-cyano-1-cyclopentylpyrrolidin-3-yl]-2-(cyclohexylmethyl)-4-morpholin-4-yl-4-oxobutanamide; Homo sapiens [Bekkali 2007]
- 0.000075 mM for methyl 3-(4-bromophenyl)-1-[3-[4-(6-chloro-2,2-dioxido-3,4-dihydro-1H-2,1,3-benzothiadiazin-1-yl)piperidin-1-yl]-2-hydroxypropyl]-1,4,6,7-tetrahydro-5H-pyrazolo[4,3-c]pyridine-5-sulfinate; Homo sapiens [Grice 2006]
- 0.00008 mM for (2R)-2-[[(1S)-1-(4-bromophenyl)-2,2,2-trifluoroethyl]amino]-N-(1-cyanocyclopropyl)-3-(methylsulfanyl)propanamide; Homo sapiens [Gauthier 2007]
- 0.00008 mM for 1-(1-[3-[5-acetyl-3-(4-bromophenyl)-4,5,6,7-tetrahydro-1H-pyrazolo[4,3-c]pyridin-1-yl]-2-hydroxypropyl]piperidin-4-yl)-1,3-dihydro-2H-benzimidazol-2-one (IC50: 80 nM); Homo sapiens [Gustin 2005]
- 0.00008 mM for 1-[3-[4-chloro-3-[(4-chlorophenyl)ethynyl]phenyl]-5-(methylsulfonyl)-4,5,6,7-tetrahydro-1H-pyrazolo[4,3-c]pyridin-1-yl]-3-(piperidin-1-yl)propan-2-ol; Homo sapiens [Ameriks 2009b]
- 0.00008 mM for 1-[4-[(2-chloro-5-[5-(methylsulfonyl)-1-[3-(morpholin-4-yl)propyl]-4,5,6,7-tetrahydro-1H-pyrazolo[4,3-c]pyridin-3-yl]phenyl)ethynyl]phenyl]-N-(3,4-dichlorobenzyl)methanamine; Homo sapiens [Ameriks 2009b]
- 0.00008 mM for 5-chloro-3-[1-(2-hydroxy-3-[5-(methylsulfonyl)-3-[4-(trifluoromethyl)phenyl]-4,5,6,7-tetrahydro-1H-pyrazolo[4,3-c]pyridin-1-yl]propyl)piperidin-4-yl]-1-methyl-1,3-dihydro-2H-benzimidazol-2-one (IC50: 80 nM); Homo sapiens [Gustin 2005]
- 0.00008 mM for methyl 1-[2-hydroxy-3-[4-(3-oxo-2,3-dihydro-4H-pyrido[3,2-b][1,4]oxazin-4-yl)piperidin-1-yl]propyl]-3-[4-(trifluoromethyl)phenyl]-1,4,6,7-tetrahydro-5H-pyrazolo[4,3-c]pyridine-5-sulfinate; Homo sapiens [Grice 2006]
- 0.000082 mM for morpholine-4-carboxylic acid [1S-(1S-cyanobutylcarbamoyl)-3-methylbutyl]amide (IC50: 82 nM); Homo sapiens [Ward 2002]
- 0.000083 mM for 4-(3-ethylphenyl)-6-propylpyrimidine-2-carbonitrile (pH and temperature not specified in the publication); Homo sapiens [Cai 2010b]
- 0.0000837 mM for (4R)-1-acetyl-N-[1-(1,3-benzoxazol-2-yl)-1-oxobutan-2-yl]-4-(phenylsulfinyl)-L-prolinamide (pH and temperature not specified in the publication); Homo sapiens [Kim. M.; Jeon. J.; Song. J.; Suh. K.H.; Kim. Y.H.; Min. K.H.; Lee. K.O. 2013]
- 0.000084 mM for morpholine-4-carboxylic acid [1S-(1S-cyano-3-phenylpropylcarbamoyl)-cyclohexyl-R-methyl]-amide (IC50: 84 nM); Homo sapiens [Ward 2002]
- 0.000087 mM for N-[(1S)-1-(cyclohexylmethyl)-2-[[(1S)-2-(5-fluoro-2,3-dihydro-1H-indol-1-yl)-1-methylethyl]amino]-2-oxoethyl]morpholine-4-carboxamide; Rattus norvegicus [Tully 2006c]
- 0.000088 mM for methyl 1-[2-hydroxy-3-[4-(2-oxo-2H-3,1-benzoxazin-1(4H)-yl)piperidin-1-yl]propyl]-3-[4-(trifluoromethyl)phenyl]-1,4,6,7-tetrahydro-5H-pyrazolo[4,3-c]pyridine-5-sulfinate; Homo sapiens [Grice 2006]
- 0.00009 mM for 1-(1-[3-[5-acetyl-3-(4-bromophenyl)-4,5,6,7-tetrahydro-1H-pyrazolo[4,3-c]pyridin-1-yl]-2-hydroxypropyl]piperidin-4-yl)-5-methyl-1,3-dihydro-2H-benzimidazol-2-one (IC50: 90 nM); Homo sapiens [Gustin 2005]
- 0.00009 mM for 1-(1-[3-[5-acetyl-3-(4-chloro-3-methylphenyl)-4,5,6,7-tetrahydro-1H-pyrazolo[4,3-c]pyridin-1-yl]-2-hydroxypropyl]piperidin-4-yl)-3-(2,2,2-trifluoroethyl)-1,3-dihydro-2H-benzimidazol-2-one (IC50: 90 nM); Homo sapiens [Gustin 2005]
- 0.00009 mM for 1-[1-(3-[3-[3-[[2-(3-hydroxypyrrolidin-1-yl)-2-oxoethyl]sulfanyl]-4-(trifluoromethyl)phenyl]-5-(methylsulfonyl)-4,5,6,7-tetrahydro-1H-pyrazolo[4,3-c]pyridin-1-yl]propyl)piperidin-4-yl]pyrrolidin-2-one; Homo sapiens [Wiener 2010b]
- 0.00009 mM for [1-(2-hydroxy-3-[5-(methylsulfonyl)-3-[3-[[2-(piperidin-1-yl)ethyl]sulfanyl]-4-(trifluoromethyl)phenyl]-4,5,6,7-tetrahydro-1H-pyrazolo[4,3-c]pyridin-1-yl]propyl)piperidin-4-yl](pyrrolidin-1-yl)methanone; Homo sapiens [Wiener 2010a]
- 0.000093 mM for 2-cyano-4-[[(4,4-dimethylcyclohexyl)methyl]amino]-N-(2-phenylethyl)pyrimidine-5-carboxamide (inhibition is determined by a fluorometric assay with recombinant Cat S); Homo sapiens [Irie 2008b]
- 0.000093 mM for 4-[3-(methylsulfonyl)phenyl]-6-propylpyrimidine-2-carbonitrile (pH and temperature not specified in the publication); Homo sapiens [Cai 2010b]
- 0.000093 mM for 4-methyl-N-[(1S)-1-methyl-2-[[4-(trifluoromethoxy)phenyl]amino]ethyl]-N2-(morpholin-4-ylcarbonyl)-L-leucinamide; Rattus norvegicus [Tully 2006c]
- 0.000093 mM for N2-(6-chloro-1,3-benzoxazol-2-yl)-3-cyclohexyl-N-[2-[(4-fluorophenyl)amino]ethyl]-L-alaninamide (IC50: 93 nM); Homo sapiens [Tully 2006a]
- 0.000094 mM for N2-1,3-benzoxazol-2-yl-3-cyclohexyl-N-[2-[(4-fluorophenyl)amino]ethyl]-L-alaninamide (IC50: 94 nM); Homo sapiens [Tully 2006a]
- 0.000096 mM for methyl (2R)-3-[(1-cyanocyclopropyl)amino]-3-oxo-2-[[(1S)-2,2,2-trifluoro-1-(4-fluorophenyl)ethyl]amino]propane-1-sulfenate; Mus musculus [Gauthier 2007]
- 0.000099 mM for 6-(4-chlorobenzyl)-7-(2-cyclooctylethyl)-7H-pyrrolo[2,3-d]pyrimidine-2-carbonitrile (inhibition profiles are determined by a fluorometric assay with recombinant CAT S employing Z-Leu-Leu-Arg-7-amido-4-methylcoumarin as synthetic substrate); Homo sapiens [Irie 2008a]
- 0.000099 mM for N-[(1S)-1-(cyclohexylmethyl)-2-oxo-2-[(2-[[4-(trifluoromethoxy)phenyl]amino]ethyl)amino]ethyl]morpholine-4-carboxamide; Rattus norvegicus [Tully 2006c]
- 0.0001 mM for (2R)-2-([4-[(2-chloro-5-[5-(methylsulfonyl)-1-[3-(morpholin-4-yl)propyl]-4,5,6,7-tetrahydro-1H-pyrazolo[4,3-c]pyridin-3-yl]phenyl)ethynyl]benzyl]amino)-2-phenylethanol; Homo sapiens [Ameriks 2009b]
- 0.0001 mM for (4R)-1-acetyl-N-[1-(1,3-benzoxazol-2-yl)-1-oxo-3-phenylpropan-2-yl]-4-(phenylsulfonyl)-L-prolinamide (pH and temperature not specified in the publication); Homo sapiens [Kim. M.; Jeon. J.; Song. J.; Suh. K.H.; Kim. Y.H.; Min. K.H.; Lee. K.O. 2013]
- 0.0001 mM for (4R)-1-acetyl-N-[1-(1,3-benzoxazol-2-yl)-1-oxobutan-2-yl]-4-(ethylsulfonyl)-L-prolinamide (pH and temperature not specified in the publication); Homo sapiens [Kim. M.; Jeon. J.; Song. J.; Suh. K.H.; Kim. Y.H.; Min. K.H.; Lee. K.O. 2013]
- 0.0001 mM for 1-(1-[3-[5-acetyl-3-(4-chloro-3-methylphenyl)-4,5,6,7-tetrahydro-1H-pyrazolo[4,3-c]pyridin-1-yl]-2-hydroxypropyl]piperidin-4-yl)-3-tert-butyl-1,3-dihydro-2H-benzimidazol-2-one (IC50: 100 nM); Homo sapiens [Gustin 2005]
- 0.0001 mM for 1-(1-[3-[5-acetyl-3-(4-chloro-3-methylphenyl)-4,5,6,7-tetrahydro-1H-pyrazolo[4,3-c]pyridin-1-yl]-2-hydroxypropyl]piperidin-4-yl)-5-methyl-1,3-dihydro-2H-benzimidazol-2-one (IC50: 100 nM); Homo sapiens [Gustin 2005]
- 0.0001 mM for 1-(ethenylideneamino)-3-[1-(3-[5-(methylsulfonyl)-3-[4-(trifluoromethyl)phenyl]-4,5,6,7-tetrahydro-1H-pyrazolo[4,3-c]pyridin-1-yl]propyl)piperidin-4-yl]-1,3-dihydro-2H-benzimidazol-2-one (IC50: 100 nM); Homo sapiens [Gustin 2005]
- 0.0001 mM for 1-[1-(3-[3-[3-[[2-(2-methylpyrrolidin-1-yl)-2-oxoethyl]sulfanyl]-4-(trifluoromethyl)phenyl]-5-(methylsulfonyl)-4,5,6,7-tetrahydro-1H-pyrazolo[4,3-c]pyridin-1-yl]propyl)piperidin-4-yl]pyrrolidin-2-one; Homo sapiens [Wiener 2010b]
- 0.0001 mM for 1-[1-(3-[5-acetyl-3-[4-(trifluoromethyl)phenyl]-4,5,6,7-tetrahydro-1H-pyrazolo[4,3-c]pyridin-1-yl]-2-hydroxypropyl)piperidin-4-yl]-1,3-dihydro-2H-benzimidazol-2-one (IC50: 100 nM); Homo sapiens [Gustin 2005]
- 0.0001 mM for 4-[1-(3-[5-acetyl-3-[4-(trifluoromethyl)phenyl]-4,5,6,7-tetrahydro-1H-pyrazolo[4,3-c]pyridin-1-yl]propyl)piperidin-4-yl]-2H-1,4-benzoxazin-3(4H)-one; Homo sapiens [Grice 2006]
- 0.0001 mM for JNJ 10329670 (competitive, reversible inhibition, 4-(2-keto-1-benzimidazolinyl)-piperidin-1-yl derivative, IC50: 100 nM); Homo sapiens [Gustin 2005]
- 0.0001 mM for methyl (2R)-([4-[(2-chloro-5-[5-(methylsulfonyl)-1-[3-(morpholin-4-yl)propyl]-4,5,6,7-tetrahydro-1H-pyrazolo[4,3-c]pyridin-3-yl]phenyl)ethynyl]benzyl]amino)(phenyl)ethanoate; Homo sapiens [Ameriks 2009b]
- 0.000105 mM for 6-[4-(ethylamino)-3-(trifluoromethyl)phenyl]-1H-imidazo[4,5-c]pyridine-4-carbonitrile (pH and temperature not specified in the publication); Homo sapiens [Cai 2010a]
- 0.000107 mM for N2-[[1-(5-bromopyrimidin-2-yl)piperidin-4-yl]acetyl]-3-cyclohexyl-N-[2-[(4-methoxyphenyl)amino]ethyl]-L-alaninamide (IC50: 107 nM); Homo sapiens [Liu 2005]
- 0.00011 mM for 1-(1-[3-[5-acetyl-3-(4-bromophenyl)-4,5,6,7-tetrahydro-1H-pyrazolo[4,3-c]pyridin-1-yl]-2-hydroxypropyl]piperidin-4-yl)-5,6-dichloro-1,3-dihydro-2H-benzimidazol-2-one (IC50: 110 nM); Homo sapiens [Gustin 2005]
- 0.00011 mM for 1-[1-(3-[3-[3-[[2-(4-methylpiperidin-1-yl)ethyl]sulfanyl]-4-(trifluoromethyl)phenyl]-5-(methylsulfonyl)-4,5,6,7-tetrahydro-1H-pyrazolo[4,3-c]pyridin-1-yl]propyl)piperidin-4-yl]pyrrolidin-2-one; Homo sapiens [Lee-Dutra 2010]
- 0.00011 mM for 1-[1-(3-[5-acetyl-3-[4-(trifluoromethyl)phenyl]-4,5,6,7-tetrahydro-1H-pyrazolo[4,3-c]pyridin-1-yl]-2-hydroxypropyl)piperidin-4-yl]-3-methyl-1,3-dihydro-2H-benzimidazol-2-one (IC50: 110 nM); Homo sapiens [Gustin 2005]
- 0.00011 mM for 1-[3-[3-[4-chloro-3-[(4-chlorophenyl)ethynyl]phenyl]-5-(methylsulfonyl)-4,5,6,7-tetrahydro-1H-pyrazolo[4,3-c]pyridin-1-yl]-2-hydroxypropyl]piperidine-4-carboxamide; Homo sapiens [Ameriks 2009b]
- 0.00011 mM for 2-[[5-(1-[2-hydroxy-3-[4-(pyridin-2-yl)piperidin-1-yl]propyl]-4,5,6,7-tetrahydro-1H-pyrazolo[4,3-c]pyridin-3-yl)-2-(trifluoromethyl)phenyl]sulfanyl]-1-(morpholin-4-yl)ethanone; Homo sapiens [Wiener 2010b]
- 0.00011 mM for 6-(4-chlorobenzyl)-7-(cyclohexylmethyl)-7H-pyrrolo[2,3-d]pyrimidine-2-carbonitrile; Homo sapiens [Wiener 2010c]
- 0.00011 mM for 6-(4-chlorobenzyl)-7-(cyclohexylmethyl)-7H-pyrrolo[2,3-d]pyrimidine-2-carbonitrile (inhibition profiles are determined by a fluorometric assay with recombinant CAT S employing Z-Leu-Leu-Arg-7-amido-4-methylcoumarin as synthetic substrate); Homo sapiens [Irie 2008a]
- 0.00011 mM for 7-(2-cyclohexylethyl)-6-(4-methoxybenzyl)-7H-pyrrolo[2,3-d]pyrimidine-2-carbonitrile (inhibition profiles are determined by a fluorometric assay with recombinant CAT S employing Z-Leu-Leu-Arg-7-amido-4-methylcoumarin as synthetic substrate); Homo sapiens [Irie 2008a]
- 0.000111 mM for N-[(1S)-1-(cyclohexylmethyl)-2-[[(1S)-2-(5-fluoro-2,2-dimethyl-2,3-dihydro-1H-indol-1-yl)-1-methylethyl]amino]-2-oxoethyl]morpholine-4-carboxamide; Rattus norvegicus [Tully 2006c]
- 0.000114 mM for morpholine-4-carboxylic acid [1S-[(1-cyano-1-methyl)ethylcarbamoyl]-3-methylbutyl]amide (IC50: 114 nM); Homo sapiens [Ward 2002]
- 0.000115 mM for 4-propyl-6-[3-(trifluoromethoxy)phenyl]pyrimidine-2-carbonitrile (pH and temperature not specified in the publication); Homo sapiens [Cai 2010b]
- 0.00012 mM for 1,4-anhydro-3,5,6-trideoxy-3-([(2S)-3-(1-methylcyclopentyl)-2-[([4-[(phenylsulfonyl)amino]phenyl]carbonyl)amino]propanoyl]amino)-L-glycero-hex-2-ulose (effect of R1 substituent on the Ii p10 cell assay at 37°C); Homo sapiens [Ayesa 2009]
- 0.00012 mM for 1-(1-[3-[5-acetyl-3-(4-bromophenyl)-4,5,6,7-tetrahydro-1H-pyrazolo[4,3-c]pyridin-1-yl]-2-hydroxypropyl]piperidin-4-yl)-6-chloro-1,3-dihydro-2H-benzimidazol-2-one (IC50: 120 nM); Homo sapiens [Gustin 2005]
- 0.00012 mM for 1-(1-[3-[5-acetyl-3-(4-iodophenyl)-4,5,6,7-tetrahydro-1H-pyrazolo[4,3-c]pyridin-1-yl]-2-hydroxypropyl]piperidin-4-yl)-1,3-dihydro-2H-benzimidazol-2-one (IC50: 120 nM); Homo sapiens [Gustin 2005]
- 0.00012 mM for 1-[1-(3-[3-[3-[[3-hydroxy-2-oxo-3-(piperidin-4-yl)propyl]sulfanyl]-4-(trifluoromethyl)phenyl]-5-(methylsulfonyl)-4,5,6,7-tetrahydro-1H-pyrazolo[4,3-c]pyridin-1-yl]propyl)piperidin-4-yl]pyrrolidin-2-one; Homo sapiens [Wiener 2010b]
- 0.00012 mM for 2-(4-[3-[5-acetyl-3-(4-iodophenyl)-4,5,6,7-tetrahydro-1H-pyrazolo[4,3-c]pyridin-1-yl]-2-hydroxypropyl]piperazin-1-yl)benzonitrile (IC50: 120 nM); Homo sapiens [Gustin 2005]
- 0.00012 mM for 4-[1-(3-[5-acetyl-3-[4-(trifluoromethyl)phenyl]-4,5,6,7-tetrahydro-1H-pyrazolo[4,3-c]pyridin-1-yl]-2-hydroxypropyl)piperidin-4-yl]-2H-1,4-benzoxazin-3(4H)-one; Homo sapiens [Grice 2006]
- 0.00012 mM for methyl (2S)-([4-[(2-chloro-5-[5-(methylsulfonyl)-1-[3-(morpholin-4-yl)propyl]-4,5,6,7-tetrahydro-1H-pyrazolo[4,3-c]pyridin-3-yl]phenyl)ethynyl]benzyl]amino)(phenyl)ethanoate; Homo sapiens [Ameriks 2009b]
- 0.000123 mM for 4-(acetylamino)-N-[2-[(4-methoxyphenyl)amino]ethyl]-Na-[(3-methylphenyl)carbonyl]-L-phenylalaninamide (IC50: 123 nM); Homo sapiens [Liu 2005]
- 0.000124 mM for morpholine-4-carboxylic acid [1S-(cyanomethylcarbamoyl)-3-methylbutyl]amide (IC50: 124 nM); Homo sapiens [Ward 2002]
- 0.00013 mM for 1-(1-[3-[5-acetyl-3-(4-chloro-3-methylphenyl)-4,5,6,7-tetrahydro-1H-pyrazolo[4,3-c]pyridin-1-yl]-2-hydroxypropyl]piperidin-4-yl)-1,3-dihydro-2H-benzimidazol-2-one (IC50: 130 nM); Homo sapiens [Gustin 2005]
- 0.00013 mM for 1-[1-(3-[5-acetyl-3-[4-(trifluoromethoxy)phenyl]-4,5,6,7-tetrahydro-1H-pyrazolo[4,3-c]pyridin-1-yl]-2-hydroxypropyl)piperidin-4-yl]-1,3-dihydro-2H-benzimidazol-2-one (IC50: 130 nM); Homo sapiens [Gustin 2005]
- 0.00013 mM for 2-cyano-4-(cyclohexylamino)-N-(2-phenylethyl)pyrimidine-5-carboxamide; Homo sapiens [Wiener 2010c]
- 0.00013 mM for 2-cyano-4-(cyclohexylamino)-N-(2-phenylethyl)pyrimidine-5-carboxamide (inhibition is determined by a fluorometric assay with recombinant Cat S); Homo sapiens [Irie 2008b]

Enzyme: EC 3.4.22.27: cathepsin S.

References:
[Cywin 2003] Cywin, C.L.; Firestone, R.A.; McNeil, D.W.; Grygon, C.A.; Crane, K.M.; White, D.M.; Kinkade, P.R.; Hopkins, J.L.; Davidson, W.; Labadia, M.E.; Wildeson, J.; Morelock, M.M.; Peterson, J.D.; Raymond, E.L.; Brown, M.L.; Spero, D.M. The design of potent hydrazones and disulfides as cathepsin S inhibitors (2003), Bioorg. Med. Chem., 11, 733-740.
[Robichaud 2003] Robichaud, J.; Oballa, R.; Prasit, P.; Falgueyret, J.P.; Percival, M.D.; Wesolowski, G.; Rodan, S.B.; Kimmel, D.; Johnson, C.; Bryant, C.; Venkatraman, S.; Setti, E.; Mendonca, R.; Palmer, J.T. A novel class of nonpeptidic biaryl inhibitors of human cathepsin K (2003), J. Med. Chem., 46, 3709-3727.
[Ward 2002] Ward, Y.D.; Thomson, D.S.; Frye, L.L.; Cywin, C.L.; Morwick, T.; Emmanuel, M.J.; Zindell, R.; McNeil, D.; Bekkali, Y.; Girardot, M.; Hrapchak, M.; DeTuri, M.; Crane, K.; White, D.; Pav, S.; Wang, Y.; Hao, M.H.; Grygon, C.A.; Labadia, M.E.; Freeman, D.M.; Davidson, W.; Hopkins, J.L.; Brown, M.L.; Spero, D.M.; Giradot, M. Design and synthesis of dipeptide nitriles as reversible and potent Cathepsin S inhibitors (2002), J. Med. Chem., 45, 5471-5482.
[Gustin 2005] Gustin, D.J.; Sehon, C.A.; Wei, J.; Cai, H.; Meduna, S.P.; Khatuya, H.; Sun, S.; Gu, Y.; Jiang, W.; Thurmond, R.L.; Karlsson, L.; Edwards, J.P. Discovery and SAR studies of a novel series of noncovalent cathepsin S inhibitors (2005), Bioorg. Med. Chem. Lett., 15, 1687-1691.
[Liu 2005] Liu, H.; Tully, D.C.; Epple, R.; Bursulaya, B.; Li, J.; Harris, J.L.; Williams, J.A.; Russo, R.; Tumanut, C.; Roberts, M.J.; Alper, P.B.; He, Y.; Karanewsky, D.S. Design and synthesis of arylaminoethyl amides as noncovalent inhibitors of cathepsin S. Part 1 (2005), Bioorg. Med. Chem. Lett., 15, 4979-4984.
[Tully 2006a] Tully, D.C.; Liu, H.; Alper, P.B.; Chatterjee, A.K.; Epple, R.; Roberts, M.J.; Williams, J.A.; Nguyen, K.T.; Woodmansee, D.H.; Tumanut, C.; Li, J.; Spraggon, G.; Chang, J.; Tuntland, T.; Harris, J.L.; Karanewsky, D.S. Synthesis and evaluation of arylaminoethyl amides as noncovalent inhibitors of cathepsin S. Part 3: heterocyclic P3 (2006), Bioorg. Med. Chem. Lett., 16, 1975-1980.
[Grice 2006] Grice, C.A.; Tays, K.; Khatuya, H.; Gustin, D.J.; Butler, C.R.; Wei, J.; Sehon, C.A.; Sun, S.; Gu, Y.; Jiang, W.; Thurmond, R.L.; Karlsson, L.; Edwards, J.P. The SAR of 4-substituted (6,6-bicyclic) piperidine cathepsin S inhibitors (2006), Bioorg. Med. Chem. Lett., 16, 2209-2212.
[Tully 2006c] Tully, D.C.; Liu, H.; Chatterjee, A.K.; Alper, P.B.; Epple, R.; Williams, J.A.; Roberts, M.J.; Woodmansee, D.H.; Masick, B.T.; Tumanut, C.; Li, J.; Spraggon, G.; Hornsby, M.; Chang, J.; Tuntland, T.; Hollenbeck, T.; Gordon, P.; Harris, J.L.; Karanewsky, D.S. Synthesis and SAR of arylaminoethyl amides as noncovalent inhibitors of cathepsin S: P3 cyclic ethers (2006), Bioorg. Med. Chem. Lett., 16, 5112-5117.
[Bekkali 2007] Bekkali, Y.; Thomson, D.S.; Betageri, R.; Emmanuel, M.J.; Hao, M.H.; Hickey, E.; Liu, W.; Patel, U.; Ward, Y.D.; Young, E.R.; Nelson, R.; Kukulka, A.; Brown, M.L.; Crane, K.; White, D.; Freeman, D.M.; Labadia, M.E.; Wildeson, J.; Spero, D.M. Identification of a novel class of succinyl-nitrile-based cathepsin S inhibitors (2007), Bioorg. Med. Chem. Lett., 17, 2465-2469.
[Gauthier 2007] Gauthier, J.Y.; Black, W.C.; Courchesne, I.; Cromlish, W.; Desmarais, S.; Houle, R.; Lamontagne, S.; Li, C.S.; Masse, F.; McKay, D.J.; Ouellet, M.; Robichaud, J.; Truchon, J.F.; Truong, V.L.; Wang, Q.; Percival, M.D. The identification of potent, selective, and bioavailable cathepsin S inhibitors (2007), Bioorg. Med. Chem. Lett., 17, 4929-4933.
[Irie 2008a] Irie, O.; Ehara, T.; Iwasaki, A.; Yokokawa, F.; Sakaki, J.; Hirao, H.; Kanazawa, T.; Teno, N.; Horiuchi, M.; Umemura, I.; Gunji, H.; Masuya, K.; Hitomi, Y.; Iwasaki, G.; Nonomura, K.; Tanabe, K.; Fukaya, H.; Kosaka, T.; Snell, C.R.; Hallett, A. Discovery of selective and nonpeptidic cathepsin S inhibitors (2008), Bioorg. Med. Chem. Lett., 18, 3959-3962.
[Irie 2008b] Irie, O.; Yokokawa, F.; Ehara, T.; Iwasaki, A.; Iwaki, Y.; Hitomi, Y.; Konishi, K.; Kishida, M.; Toyao, A.; Masuya, K.; Gunji, H.; Sakaki, J.; Iwasaki, G.; Hirao, H.; Kanazawa, T.; Tanabe, K.; Kosaka, T.; Hart, T.W.; Hallett, A. 4-Amino-2-cyanopyrimidines: novel scaffold for nonpeptidic cathepsin S inhibitors (2008), Bioorg. Med. Chem. Lett., 18, 4642-4646.
[Ayesa 2009] Ayesa, S.; Lindquist, C.; Agback, T.; Benkestock, K.; Classon, B.; Henderson, I.; Hewitt, E.; Jansson, K.; Kallin, A.; Sheppard, D.; Samuelsson, B. Solid-phase parallel synthesis and SAR of 4-amidofuran-3-one inhibitors of cathepsin S: effect of sulfonamides P3 substituents on potency and selectivity (2009), Bioorg. Med. Chem., 17, 1307-1324.
[Ameriks 2009a] Ameriks, M.K.; Axe, F.U.; Bembenek, S.D.; Edwards, J.P.; Gu, Y.; Karlsson, L.; Randal, M.; Sun, S.; Thurmond, R.L.; Zhu, J. Pyrazole-based cathepsin S inhibitors with arylalkynes as P1 binding elements (2009), Bioorg. Med. Chem. Lett., 19, 6131-6134.
[Ameriks 2009b] Ameriks, M.K.; Cai, H.; Edwards, J.P.; Gebauer, D.; Gleason, E.; Gu, Y.; Karlsson, L.; Nguyen, S.; Sun, S.; Thurmond, R.L.; Zhu, J. Pyrazole-based arylalkyne cathepsin S inhibitors. Part II: optimization of cellular potency (2009), Bioorg. Med. Chem. Lett., 19, 6135-6139.
[Lee-Dutra 2010] Lee-Dutra, A.; Wiener, D.K.; Arienti, K.L.; Liu, J.; Mani, N.; Ameriks, M.K.; Axe, F.U.; Gebauer, D.; Desai, P.J.; Nguyen, S.; Randal, M.; Thurmond, R.L.; Sun, S.; Karlsson, L.; Edwards, J.P.; Jones, T.K.; Grice, C.A. Discovery and SAR of novel pyrazole-based thioethers as cathepsin S inhibitors: part 1 (2010), Bioorg. Med. Chem. Lett., 20, 2370-2374.
[Wiener 2010a] Wiener, J.J.; Wickboldt, A.T.; Wiener, D.K.; Lee-Dutra, A.; Edwards, J.P.; Karlsson, L.; Nguyen, S.; Sun, S.; Jones, T.K.; Grice, C.A. Discovery and SAR of novel pyrazole-based thioethers as cathepsin S inhibitors. Part 2: Modification of P3, P4, and P5 regions (2010), Bioorg. Med. Chem. Lett., 20, 2375-2378.
[Wiener 2010b] Wiener, D.K.; Lee-Dutra, A.; Bembenek, S.; Nguyen, S.; Thurmond, R.L.; Sun, S.; Karlsson, L.; Grice, C.A.; Jones, T.K.; Edwards, J.P. Thioether acetamides as P3 binding elements for tetrahydropyrido-pyrazole cathepsin S inhibitors (2010), Bioorg. Med. Chem. Lett., 20, 2379-2382.
[Wiener 2010c] Wiener, J.J.; Sun, S.; Thurmond, R.L. Recent advances in the design of cathepsin S inhibitors (2010), Curr. Top. Med. Chem., 10, 717-732.
[Cai 2010a] Cai, J.; Baugh, M.; Black, D.; Long, C.; Jonathan Bennett, D.; Dempster, M.; Fradera, X.; Gillespie, J.; Andrews, F.; Boucharens, S.; Bruin, J.; Cameron, K.S.; Cumming, I.; Hamilton, W.; Jones, P.S.; Kaptein, A.; Kinghorn, E.; Maidment, M.; Martin, I.; Mitchell, A.; Rankovic, Z.; Robinson, J.; Scullion, P.; Uitdehaag, J.C.; Vink, P.; Westwood, P.; van Zeeland, M.; van Berkom, L.; Bastiani, M.; Meulemans, T. 6-Phenyl-1H-imidazo[4,5-c]pyridine-4-carbonitrile as cathepsin S inhibitors (2010), Bioorg. Med. Chem. Lett., 20, 4350-4354.
[Cai 2010b] Cai, J.; Bennett, D.J.; Rankovic, Z.; Dempster, M.; Fradera, X.; Gillespie, J.; Cumming, I.; Finlay, W.; Baugh, M.; Boucharens, S.; Bruin, J.; Cameron, K.S.; Hamilton, W.; Kerr, J.; Kinghorn, E.; McGarry, G.; Robinson, J.; Scullion, P.; Uitdehaag, J.C.; van Zeeland, M.; Potin, D.; Saniere, L.; Fouquet, A.; Chevallier, F.; Deronzier, H.; Dorleans, C.; Nicolai, E. 2-Phenyl-9H-purine-6-carbonitrile derivatives as selective cathepsin S inhibitors (2010), Bioorg. Med. Chem. Lett., 20, 4447-4450.
[Cai 2010c] Cai, J.; Fradera, X.; van Zeeland, M.; Dempster, M.; Cameron, K.S.; Bennett, D.J.; Robinson, J.; Popplestone, L.; Baugh, M.; Westwood, P.; Bruin, J.; Hamilton, W.; Kinghorn, E.; Long, C.; Uitdehaag, J.C. 4-(3-Trifluoromethylphenyl)-pyrimidine-2-carbonitrile as cathepsin S inhibitors: N3, not N1 is critically important (2010), Bioorg. Med. Chem. Lett., 20, 4507-4510.
[Kim. M.; Jeon. J.; Song. J.; Suh. K.H.; Kim. Y.H.; Min. K.H.; Lee. K.O. 2013] Kim. M.; Jeon. J.; Song. J.; Suh. K.H.; Kim. Y.H.; Min. K.H.; Lee. K.O. Synthesis of proline analogues as potent and selective cathepsin S inhibitors (2013), Bioorg. Med. Chem. Lett., 23, 3140-3144.